MNXR179854: R_flavan_3_ol_NADP__oxidoreductase

Reaction: Pelargonidin + NADPH = NADP(+) + (-)-epiafzelechin
Not balanced or not checked.
Compounds:
- Pelargonidin (MNXM1369124; seedM:cpd03501), C15H9O5, charge -1, SMILES O=C1C=C([O-])C2=CC(=O)C(C3=CC=C(O)C=C3)OC2=C1
- NADPH (MNXM738702; chebi:57783), C21H26N7O17P3, charge -4, SMILES NC(=O)C1=CN([C@@H]2O[C@H](COP(=O)([O-])OP(=O)([O-])OC[C@H]3O[C@@H](N4C=NC5=C4N=CN=C5N)[C@H](OP(=O)([O-])[O-])[C@@H]3O)[C@@H](O)[C@H]2O)C=CC1
- NADP(+) (MNXM5; chebi:58349), C21H25N7O17P3, charge -3, SMILES NC(=O)C1=CC=C[N+]([C@@H]2O[C@H](COP(=O)([O-])OP(=O)([O-])OC[C@H]3O[C@@H](N4C=NC5=C4N=CN=C5N)[C@H](OP(=O)([O-])[O-])[C@@H]3O)[C@@H](O)[C@H]2O)=C1
- (-)-epiafzelechin (MNXM6488; chebi:31028), C15H14O5, charge 0, SMILES OC1=CC=C([C@H]2OC3=CC(O)=CC(O)=C3C[C@H]2O)C=C1

The same reaction in each source database:
- ModelSEED rxn31511 (R_flavan_3_ol_NADP__oxidoreductase; R_R06541_c; R_flavan_3_ol_NADP_oxidoreductase): NADPH + 3 H+ + Pelargonidin = NADP + epi-Afzelechin
